Pleiotropic Role of Long Non-Coding RNAs in the Modulation of Wnt/Beta-Catenin and PI3K/Akt/mTOR Signaling Pathways in Esophageal Squamous Cell Carcinoma: Implication in Chemotherapeutic Drug Response
A Pleiotropic Role of Long Non-Coding RNAs in the Modulation of Wnt/β-Catenin and PI3K/Akt/mTOR Signaling Pathways in Esophageal Squamous Cell Carcinoma: Implication in Chemotherapeutic Drug Response. Uttam Sharma, et al. Curr Oncol. 2022 Apr;29(4):2326-2349. PMC9031703, F7

Crosstalks between Wnt/ β-catenin and PI3K/Akt/mTOR pathway. The activation of both signaling pathways results in the inhibition of glycogen synthase kinase-3β (GSK-3β) activity via various upstream events. In the Wnt/β-catenin pathway, a fraction of AXIN-bound GSK3β has a vital role in controlling β-catenin degradation through the regulation of β-catenin phosphorylation. At the same time, activated PI3K phosphorylate Akt at Ser9 residue, which further inhibits the GSK3β activity. As a result, transcription of oncogenes was initiated. This illustration was created using resources available at www.biorender.com (accessed on 25 September 2021).

Candidate Homo sapiens genes, from OCR of the figure and alias matching: APC, CTNNB1, MTOR, GTF2F1, GRB2, IRS1, PDK1, PTEN
Candidate Mus musculus genes, from OCR of the figure and alias matching: Apc, Ctnnb1, Mtor, Gtf2f1, Grb2, Irs1, Pdk1, Pten
